Kinetic measurements of one enzymatic reaction
Arabidopsis thaliana: 1,8-cineole synthase (EC 4.2.3.108), TPS27 (P0DI76). Source: Characterization of a root-specific Arabidopsis terpene synthase responsible for the formation of the volatile monoterpene 1,8-cineole (PMID 15299125).
  forward direction; tissue root; rate law Michaelis-Menten; recombinant; pH 7, 30 °C; kcat 0.001 s^-1, concentration(Geranyl diphosphate) 0 to 1e-05 M, Km(Geranyl diphosphate) 2e-07 ± 3e-08 M, concentration(unknown compound) 0.002 mg/ml
Arabidopsis thaliana: 1,8-cineole synthase (EC 4.2.3.108), TPS23 (P0DI77). Source: Characterization of a root-specific Arabidopsis terpene synthase responsible for the formation of the volatile monoterpene 1,8-cineole (PMID 15299125).
  forward direction; tissue root; rate law Michaelis-Menten; recombinant; pH 7, 30 °C; concentration(unknown compound) 0.002 mg/ml, Km(Geranyl diphosphate) 2e-07 ± 3e-08 M, concentration(Geranyl diphosphate) 0 to 1e-05 M, kcat 0.001 s^-1
Salvia officinalis: 1,8-cineole synthase (EC 4.2.3.108), O81191. Source: Monoterpene synthases from common sage (Salvia officinalis). cDNA isolation, characterization, and functional expression of (+)-sabinene synthase, 1,8-cineole synthase, and (+)-bornyl diphosphate synthase (PMID 9614092).
  forward direction; tissue leaf; cofactor Mg2+; rate law Michaelis-Menten; recombinant; pH 7.1, 31 °C; Km(Geranyl diphosphate) 7e-06 M, concentration(Geranyl diphosphate) 4.5e-07 to 4.5e-05 M, concentration(Mg2+) 0.01 M

Reaction: H2O + Geranyl diphosphate <-> Diphosphate + 1,8-Cineole (SABIO-RK)
KEGG Reaction: R09964
Rhea Reaction: 32545 32544 32543 32546
MetaCyc Reaction: RXN-12980